Relations of Homo sapiens dehydroascorbide(1-) in Recon X, through Pathway Commons
These relations were computed from reaction records, so a cited paper may support only one of the underlying steps.

dehydroascorbide(1-) is produced from 10-hydroperoxy-h4-neuroprostane [PMID 10694406, 12088281]; 11-Hydroperoxy-H4-neuroprostane [PMID 10694406, 12088281]; L-ascorbate [PMID 2123555, 10694406, 11160563, 11230685, 12088281, 12755454]; dopaminium(1+); iron(3+) [PMID 11230685, 12755454]; lipoate [PMID 11160563]; monodehydro-L-ascorbate(1-) [PMID 11160563]; superoxide.
dehydroascorbide(1-) is used to produce 10-hydroperoxy-h4-neuroprostane [PMID 10694406, 12088281]; 11-Hydroperoxy-H4-neuroprostane [PMID 10694406, 12088281]; 2,3-diketogulonate [PMID 9296457]; L-ascorbate [PMID 2123555, 10694406, 11160563, 11297543, 12088281, 15970797 and 1 more]; glutathione disulfide(2-) [PMID 15970797, 16399380]; lipoate [PMID 11160563]; monodehydro-L-ascorbate(1-) [PMID 11160563].
dehydroascorbide(1-) reacts with 11-Hydroxy-D4-neuroprostane [PMID 10694406, 12088281]; 14-hydroxy-E4-neuroprostane [PMID 10694406, 12088281]; 20-hydroxy-E4-neuroprostane [PMID 10694406, 12088281]; 7-hydroxy-D4-neuroprostane [PMID 10694406, 12088281]; dihydrolipoate [PMID 11160563]; glutathionate(1-) [PMID 15970797, 16399380].